# PLA2A, phospholipase A 2A (Arabidopsis thaliana)

Lipid-related gene in the LIPID MAPS Proteome Database (LMP010731). Gene ID 817197. UniProt O48723.

Synonyms: PATATIN-LIKE PROTEIN 2; phospholipase A 2A; PHOSPHOLIPASE A 2A; PLA IIA; PLA2A; PLP2; T9J22.23; T9J22_23
EC Number: 3.1.1.-
Summary: Encodes a lipid acyl hydrolase with wide substrate specificity that accumulates upon infection by fungal and bacterial pathogens. Protein is localized in the cytoplasm in healthy leaves, and in membranes in infected cells. Plays a role in cell death and differentially affects the accumulation of oxylipins. Contributes to resistance to virus.
Disruption Phenotype: No visible phenotype under normal growth conditions, but leaves of mutant plants contain decreased levels of lysophosphatidylcholine (LPC) and lysophosphatidylethanolamine(LPE), but increased levels of free linolenic acid, jasmonic acid and methyl jasmonate, as well as the oxylipin-biosynthetic intermediates 13-hydroperoxylinolenic acid and 12-oxophytodienoic acid. {ECO:0000269 PubMed:22259021}.
Function: Possesses non-specific lipolytic acyl hydrolase (LAH) activity. Catalyzes the hydrolysis of the galactolipids monogalactosyldiacylglycerol (MGDG) and digalactosyldiacylglycerol (DGDG), and less efficiently the phoshpolipids phosphatidylcholine (PC), phosphatidylethanolamine (PE), phosphatidylglycerol (PG), phosphatidic acid (PA), phosphatidylserine (PS) and phosphatidylinositol (PI). Favors the release of fatty acid at the sn-1 position for PC or PE and the sn-2 position for PG, PA, PS and PI. Negatively affects disease resistance to the necrotic fungal pathogen Botrytis cinerea and the avirulent bacteria Pseudomonas syringae by promoting cell death and reducing the efficiency of the hypersensitive response, respectively. However, PLP2 contributes to resistance to cucumber mosaic virus (CMV), an obligate parasite inducing hypersensitive response. May negatively regulate oxylipin production, possibly via participating in membrane repair that includes removal of oxidatively modified lipids. {ECO:0000269 PubMed:16297072, ECO:0000269 PubMed:19271961, ECO:0000269 PubMed:22259021}.
Induction: By infection with the fungal pathogens B.cinerea and A.brassicicola, and avirulent and virulent strains of P.syringae pv tomato DC3000 (at protein level). Induced by ethylene and copper. {ECO:0000269 PubMed:14634163, ECO:0000269 PubMed:16297072}.
Similarity: Belongs to the patatin family. {ECO:0000305}.
Similarity: Contains 1 patatin domain. {ECO:0000305}.
Subcellular Location: Cytoplasm {ECO:0000269 PubMed:12226489, ECO:0000269 PubMed:16297072}.
Tissue Specificity: Expressed specifically in roots. {ECO:0000269 PubMed:12226489}.
GO function: lipase activity (IDA)
GO process: cell death (IGI); cellular response to hypoxia (IEP); defense response to virus (IMP); lipid catabolic process (IEA); lipid metabolic process (IDA); oxylipin biosynthetic process (IMP); plant-type hypersensitive response (IMP); response to cadmium ion (IEP)
GO component: cytoplasm (IDA); membrane (IDA)
Domains: Acyl transferase/acyl hydrolase/lysophospholipase; Patatin/Phospholipase A2-related